UBTFL6
Organism: Homo sapiens
Identifier: P0CB48
Protein name: Putative upstream-binding factor 1-like protein 6

Regulation collected from pathway and interaction resources:
1. AR (Androgen receptor) regulates transcription of UBTFL6 [HTRIdb; PMID 20610535]

Intercellular roles and location: intracellular